Possible Homo sapiens genes, matched automatically to the figure's text: TPO, AFMID, KMO, KYNU, HAAO, NNMT, CYP2E1, QPRT, CD38, SARM1, NMNAT1, NAMPT, GAPDH, NRK, NAXD, NAXE
Possible Mus musculus genes, matched automatically to the figure's text: Tpo, Afmid, Kmo, Kynu, Haao, Nnmt, Cyp2e1, Qprt, Cd38, Sarm1, Nmnat1, Nampt, Gapdh, Nrk, nr, Naxd, Naxe

Caption: This figure is an integrative view of the networks related to NAD metabolism, including synthesis (de novo, Preiss-Handler, and salvage pathways), degradation, excretion, and repair pathways. The structure of NAD, NMN, and NR is shown (upper right). The structure of S-NADHX is shown (repair pathway - green) and the hydroxy group located at position 6 of the nicotinyl ring is highlighted. In the R-configuration the hydroxy group of the nicotinyl ring is located at position 2 (not shown). Cyclic forms of both S- and R-NAD(P)HX (not shown) are also toxic metabolites. 2-PY= N-methyl-2-pyridone-5-carboxamide; 4PY= N-methyl-4-pyridone-3-carboxamide; ACMS= 2-Amino-3-carboxymuconic acid semialdehyde; AFMID= Arylformamidase; AOX= aldehyde oxidase; ARTs= ADP-ribosyl-transferases; CYP2E1= Cytochrome P450 2E1; GAPDH= Glyceraldehyde-3-phosphate dehydrogenase; HAAO= 3-hydroxyanthranilate 3,4-dioxygenase; IDO= indoleamine 2,3-dioxygenase; KMO= kynurenine 3-monooxygenase; KYNU= kynureninase; M-NAM= methyl nicotinamide; NA= nicotinic acid; NaAD= nicotinic acid adenine dinucleotide; NAD= nicotinamide adenine dinucleotide; NAM= nicotinamide; NaMN= nicotinic acid mononucleotide; NAMPT= nicotinamide phosphoribosyltransferase; NaPRT1= nicotinic acid phosphoribosyltransferase 1; NAXD= NAD(P)HX Dehydratase; NAXE= NAD(P)H-hydrate epimerase; NMN= nicotinamide mononucleotide; NMNAT1= nicotinamide/nicotinic acid mononucleotide adenylyltransferase 1; NNMT= nicotinamide N-methyltranferase; NR= nicotinamide riboside; PARP= poly (ADP-ribose) polymerase; PRPP= phosphoribosyl pyrophosphate; QPRT= quinolinate phosphoribosyl transferase; SARM1= short for sterile alpha and Toll/interleukin receptor (TIR) motif-containing protein 1; TPO= tryptophan 2,3-dioxygenase;
Paper: EVOLVING CONCEPTS IN NAD+ METABOLISM. Claudia C.S. Chini, et al. Cell Metab. ;33(6):1076-1087. PMC8172449, F1
Pathway figure: NAD metabolome and metabolic pathways
